MNXR171652: nepetalactol:NAD+ 1-oxidoreductase

Reaction: NADH (MNXM10) + H(+) (MNXM1) + cis-cis-nepetalactone (MNXM747729) = cis-cis-nepetalactol (MNXM747731) + NAD(+) (MNXM8)
Mass and charge balanced.
Compounds:
- NADH (MNXM10; chebi:57945), C21H27N7O14P2, charge -2, SMILES NC(=O)C1=CN([C@@H]2O[C@H](COP(=O)([O-])OP(=O)([O-])OC[C@H]3O[C@@H](N4C=NC5=C4N=CN=C5N)[C@H](O)[C@@H]3O)[C@@H](O)[C@H]2O)C=CC1
- H(+) (MNXM1; mnx:PROTON), H, charge 1, SMILES [H+]
- cis-cis-nepetalactone (MNXM747729; chebi:144482), C10H14O2, charge 0, SMILES CC1=COC(=O)[C@H]2[C@@H](C)CC[C@@H]12
- cis-cis-nepetalactol (MNXM747731; chebi:144485), C10H16O2, charge 0, SMILES CC1=COC(O)[C@H]2[C@@H](C)CC[C@@H]12
- NAD(+) (MNXM8; chebi:57540), C21H26N7O14P2, charge -1, SMILES NC(=O)C1=CC=C[N+]([C@@H]2O[C@H](COP(=O)([O-])OP(=O)([O-])OC[C@H]3O[C@@H](N4C=NC5=C4N=CN=C5N)[C@H](O)[C@@H]3O)[C@@H](O)[C@H]2O)=C1
EC numbers: 1.1.1.419 (nepetalactol dehydrogenase)

The same reaction in each source database:
- KEGG R12483 (nepetalactol:NAD+ 1-oxidoreductase): (+)-cis,cis-Nepetalactol + NAD+ <=> (+)-cis,cis-Nepetalactone + NADH + H+
- MetaCyc RXN-20748: (+)-cis,cis-nepetalactol + NAD+ => (+)-cis,cis-nepetalactone + NADH + H+
- Rhea 61424: cis-cis-nepetalactol + NAD(+) = cis-cis-nepetalactone + NADH + H(+)
